Organism: Arabidopsis thaliana
Assembly: Heterotetramer

Components:
1. myo-inositol hexakisphosphate (CHEBI:17401), 1 copy
2. zinc(2+) (CHEBI:29105), 3 copies
3. ASK14 (SKP1-like protein 14, UniProt O81057), 1 copy
4. TIR1 (Protein TRANSPORT INHIBITOR RESPONSE 1, UniProt Q570C0), 1 copy
5. CUL1 (Cullin-1, UniProt Q94AH6), 1 copy
6. RBX1B (RING-box protein 1b, UniProt Q9M2B0), 1 copy

Ligands: indole-3-acetic acid (IAA) (CHEBI:16411)
EC: 2.3.2.27
Evidence: biological system reconstruction evidence based on inference from background scientific knowledge used in manual assertion (ECO:0005547)
References: PMID 21554755, PMID 17410169

Complex: SCF(TIR1) ubiquitin ligase complex, variant CUL1-RBX1B-ASK14
Complex Portal accession: CPX-1548
Also called: CRL1 complex; Cullin-RING Ligase 1 complex; Cullin-RING ubiquitin Ligase 1 complex; Cullin-Really Interesting New Gene E3 Ligase 1; Cullin-RING E3 ubiquitin ligase 1; SCF-TIR1 ubiquitin-ligase complex

SCF-TIR1 is a member of the SCF (Skp1-Cullin-F-box) E3 ubiquitin ligase family, which catalyse the last step of ubiquitination cascade, promoting transfer of ubiquitin from an E2 enzyme to form a covalent bond with a substrate lysine. It perceives auxin signal and degrades Aux/IAA transcription repressors.

Properties: CUL1 is elongated and functions as a scaffold in the complex. ASK14 binds to the N-terminal region of CUL1 and acts as an adapter recruiting the F-box protein TIR1 which binds to indole-3-acetic acid (IAA) and the substrate, Aux/IAA transcription repressors. RBX1B binds to the C-terminal cullin-homology domain of CUL1 and recruits E2 enzyme. The leucine-rich repeat domain of TIR1 contains an inositol hexakisphosphate co-factor and recognizes auxin and the Aux/IAA polypeptide substrate through a single surface pocket. Anchored to the base of the TIR1 pocket, auxin binds to a partially promiscuous site. Docked on top of auxin, the Aux/IAA substrate peptide occupies the rest of the TIR1 pocket and completely encloses the hormone-binding site. By filling in a hydrophobic cavity at the protein interface, auxin enhances the TIR1-substrate interactions by acting as a molecular glue.

Gene Ontology: response to auxin (GO:0009733); SCF ubiquitin ligase complex (GO:0019005); auxin-activated signaling pathway (GO:0009734)